Kinetic measurements of one enzymatic reaction
Homo sapiens: gamma-glutamyltransferase (EC 2.3.2.2).
  - forward direction; pH 8.25, 30 °C; Km(Glycylglycine) 0.00926 ± 0.001 M, Km(L-gamma-Glutamyl-3-carboxy-p-nitroanilide) 0.00107 ± 7e-05 M, concentration(Glycylglycine) 0 to 0.15 M, concentration(L-gamma-Glutamyl-3-carboxy-p-nitroanilide) 0.00025 to 0.01 M, Km(Glycylglycine) 0.0181 ± 0.0067 M, Ki(Glycylglycine) 0.678 ± 0.188 M, Ki(L-gamma-Glutamyl-3-carboxy-p-nitroanilide) 0.0484 ± 0.0115 M, unknown 0.29 ± 0.07
  - forward direction; pH 8.25, 30 °C; unknown 0.26 ± 0.07, Km(Glycylglycine) 0.0078 ± 0.0014 M, concentration(L-gamma-Glutamyl-3-carboxy-p-nitroanilide) 0.00025 to 0.01 M, Km(Glycylglycine) 0.0123 ± 0.0052 M, concentration(Glycylglycine) 0 to 0.15 M, Ki(Glycylglycine) 0.092 ± 0.019 M, Ki(L-gamma-Glutamyl-3-carboxy-p-nitroanilide) 0.0276 ± 0.0082 M, Km(L-gamma-Glutamyl-3-carboxy-p-nitroanilide) 0.00095 ± 0.00015 M
  - forward direction; rate law Ping Pong Bi Bi; pH 8.25, 30 °C; unknown 0.197 ± 0.039, concentration(L-gamma-Glutamyl-3-carboxy-p-nitroanilide) 0.0002 to 0.01 M, concentration(Glycylglycine) 0 to 0.12 M, Km(L-gamma-Glutamyl-3-carboxy-p-nitroanilide) 0.0174 ± 0.0038 M, Km(L-gamma-Glutamyl-3-carboxy-p-nitroanilide) 0.00119 ± 4e-05 M, Km(Glycylglycine) 0.0105 ± 0.0006 M
Sus scrofa: gamma-glutamyltransferase (EC 2.3.2.2).
  - forward direction; rate law Ping Pong; pH 8.25, 30 °C; unknown 0.166 ± 0.031, Km(L-gamma-Glutamyl-3-carboxy-p-nitroanilide) 0.00163 ± 0.00012 M, Ki(Glycylglycine) 0.205 ± 0.046 M, Km(Glycylglycine) 0.0166 ± 0.0023 M, Ki(L-gamma-Glutamyl-3-carboxy-p-nitroanilide) 0.0343 ± 0.0078 M, concentration(L-gamma-Glutamyl-3-carboxy-p-nitroanilide) 0.0002 to 0.015 M, concentration(Glycylglycine) 0 to 0.12 M, Km(L-gamma-Glutamyl-3-carboxy-p-nitroanilide) 0.0123 ± 0.0034 M

Reaction: Glycylglycine + L-gamma-Glutamyl-3-carboxy-p-nitroanilide <-> 5-Amino-2-nitrobenzoic acid + L-Glutamylglycylglycine (SABIO-RK)